Reaction: NADH + H+ + Riboflavin <-> NAD+ + Reduced riboflavin (SABIO-RK)
Pathways: Metabolic pathways; Riboflavin metabolism
KEGG Reaction: R09750
MetaNetX Reaction: MNXR153584
Rhea Reaction: 31457

Bacillus thermoglucosidasius: phenol 2-monooxygenase (EC 1.14.13.7), pheA2 (Q9LAG2). Source: Phenol hydroxylase from Bacillus thermoglucosidasius A7, a two-protein component monooxygenase with a dual role for FAD (PMID 12968028).
  - NADH + H+ + Riboflavin => Reduced riboflavin + NAD+; rate law Michaelis-Menten; recombinant; pH 7, 25 °C; kcat 147 s^-1, concentration(NADH) 0.0002 M, kcat/Km(Riboflavin) 2.67e+07 M^-1 s^-1, Km(Riboflavin) 5.5e-06 M
  - Riboflavin + NADH + H+ => NAD+ + Reduced riboflavin; rate law Michaelis-Menten; recombinant; pH 7, 53 °C; Km(Riboflavin) 5.6e-06 M, kcat 276 s^-1, kcat/Km(Riboflavin) 4.9e+07 M^-1 s^-1
Escherichia coli: With NAD(+) or NADP(+) as acceptor (EC 1.5.1).
  - H+ + Riboflavin + NADH => Reduced riboflavin + NAD+; recombinant; pH 7.8, 22 °C; Vmax 0.0009833 mol s^-1 g^-1, concentration(NADH) 0.00015 M, Km(Riboflavin) 2.6e-06 M
Pseudomonas sp.: With NADH or NADPH as one donor, and incorporation of one atom of oxygen (EC 1.14.13), O50215. Source: Biochemical characterization of StyAB from Pseudomonas sp. strain VLB120 as a two-component flavin-diffusible monooxygenase (PMID 15292130).
  - Riboflavin + NADH + H+ => NAD+ + Reduced riboflavin; rate law Michaelis-Menten; recombinant; pH 7.2, 30 °C; concentration(NADH) 0.0002 M, concentration(Riboflavin) 0 to 0.0002 M, Km(Riboflavin) 1.47e-05 ± 2.8e-06 M, concentration(unknown compound) 0.0007 mg/ml, kcat/Km(Riboflavin) 4.08e+06 M^-1 s^-1, kcat 60 s^-1
  - Riboflavin + H+ + NADH => NAD+ + Reduced riboflavin; rate law Michaelis-Menten; pH 7.2, 30 °C; concentration(NADH) 0.0002 M, concentration(Riboflavin) 0 to 0.0002 M, Km(Riboflavin) 1.5e-05 ± 1.4e-06 M, kcat 60 s^-1, kcat/Km(Riboflavin) 4.08e+06 M^-1 s^-1, concentration(unknown compound) 0.08 mg/ml